Pathway: glycerol degradation via glycerol kinase pathway
Organism: Streptococcus pneumoniae serotype 4 (strain ATCC BAA-334 / TIGR4)

Class: Polyol metabolism

Sub-pathway: sn-glycerol 3-phosphate from glycerol
Step 1 of 1: Glycerol kinase, gene glpK (SP_2186), UniProt P63742, EC 2.7.1.30
  glycerol + ATP = sn-glycerol 3-phosphate + ADP + H(+) [RHEA:21644]
  Regulation: Activated by phosphorylation and inhibited by fructose 1,6-bisphosphate (FBP).
  Function: Key enzyme in the regulation of glycerol uptake and metabolism. Catalyzes the phosphorylation of glycerol to yield sn-glycerol 3-phosphate.
  Evidence for the pathway: by sequence model
